# transmembrane protein 240
KEGG ortholog K24870
Symbol: TMEM240

Diseases
Spinocerebellar ataxia (SCA) (H00063)

Functional classification
KEGG Orthology (KO) > Not Included in Pathway or Brite > Poorly characterized > General function prediction only

Genes in model organisms
Homo sapiens (human): TMEM240
Mus musculus (house mouse): Tmem240
Rattus norvegicus (rat): Tmem240
Danio rerio (zebrafish): tmem240b, tmem240a

References
Delplanque J et al. TMEM240 mutations cause spinocerebellar ataxia 21 with mental retardation and severe cognitive impairment. Brain 137:2657-63 (2014) doi:10.1093/brain/awu202
